# Cell division protein kinase 10 (gene CDK10, UniProt Q15131, HMDBP01173, locus 16q24); also called Serine/threonine-protein kinase PISSLRE

Organism: Homo sapiens
Type: enzyme
EC: 2.7.11.22
General function: Involved in protein kinase activity
Specific function: ATP + a protein = ADP + a phosphoprotein
Domains: Pkinase (PF00069)

## Associated metabolites
Adenosine triphosphate; ADP

## Gene Ontology
Function: protein kinase activity; protein serine/threonine kinase activity; atp binding; adenyl ribonucleotide binding; adenyl nucleotide binding; purine nucleoside binding; nucleoside binding; kinase activity; transferase activity, transferring phosphorus-containing groups; transferase activity; binding; catalytic activity
Process: protein amino acid phosphorylation; phosphorylation; phosphate metabolic process; phosphorus metabolic process; cellular metabolic process; metabolic process

## References
PMID 14702039, PMID 15489334, PMID 18669648, PMID 18691976, PMID 19369195, PMID 15616553, PMID 17344846, PMID 17192257, PMID 8208557, PMID 8084611, PMID 10036189